Kinetic measurements of one enzymatic reaction
Neurospora crassa: nitronate monooxygenase (EC 1.13.12.16), ncd-2 (Q01284). Source: Involvement of a flavosemiquinone in the enzymatic oxidation of nitroalkanes catalyzed by 2-nitropropane dioxygenase (PMID 15582992).
  - forward direction
  - forward direction; rate law Sequential; recombinant; pH 8, 30 °C; Km(O2) 2.6e-06 ± 1e-07 M, Km(Butyl-1-nitronate) 0.0065 ± 0.0001 M, concentration(Butyl-1-nitronate) 2e-06 to 2.11e-05 M, Ki(Butyl-1-nitronate) 0.086 ± 0.001 M, concentration(O2) 2.95e-05 to 9.32e-05 M, kcat 56 ± 1 s^-1, kcat/Km(O2) 2.1e+07 ± 1e+06 M^-1 s^-1, kcat/Km(Butyl-1-nitronate) 8600 ± 30 M^-1 s^-1
  - forward direction; rate law Michaelis-Menten; recombinant; pH 8, 30 °C; Km(Butyl-1-nitronate) 0.01 ± 0.001 M, kcat/Km(Butyl-1-nitronate) 5600 ± 500 M^-1 s^-1, kcat 55 ± 2 s^-1

Reaction: O2 + 2 Butyl-1-nitronate <-> 2 Butanal + 2 Nitrite (SABIO-RK)
MetaNetX Reaction: MNXR133907